Vip (MGI:MGI:98933)
Organism: Mus musculus
Type: Gene Ontology causal activity model

Annotated activities:
- Vip acts causally upstream of or within regulation of signal transduction [mutant phenotype: PMID 21737879]